EC 4.2.3.80: alpha-longipinene synthase (BRENDA)
Reaction: (2E,6E)-farnesyl diphosphate = alpha-longipinene + diphosphate
Class: Lyases > Carbon-oxygen lyases > Acting on phosphates
Synonyms: LaBERS, PaTPS-Lon, PsTPS 3, trans-alpha-bergamotene synthase
MetaCyc pathways: oleoresin sesquiterpene volatiles biosynthesis

Martin, D.M.; Faeldt, J.; Bohlmann, J. Functional characterization of nine Norway spruce TPS genes and evolution of gymnosperm terpene synthases of the TPS-d subfamily (2004), Plant Physiol., 135, 1908-1927.
Organisms: Picea abies, Picea abies Karst
Protein: TPS-Lon (Q675L0) [Picea abies, Picea abies Karst]
Natural substrates and products: (2E,6E)-farnesyl diphosphate -> alpha-longipinene + diphosphate [Picea abies, Picea abies Karst]
Substrates and products: (2E,6E)-farnesyl diphosphate -> alpha-longipinene + diphosphate (the enzyme from Norway spruce produces longifolene (61%) as the main product (c.f. EC 4.2.3.58, longifolene synthase). alpha-Longipinene constitutes about 15% of the total products) [Picea abies, Picea abies Karst]
Names used: PaTPS-Lon [Picea abies]

Köpke, D.; Schröder, R.; Fischer, H.M.; Gershenzon, J.; Hilker, M.; Schmidt, A. Does egg deposition by herbivorous pine sawflies affect transcription of sesquiterpene synthases in pine? (2008), Planta, 228, 427-438.
Organisms: Pinus sylvestris
Protein: B4XAK6
Substrates and products: (2E,6E)-farnesyl diphosphate -> alpha-longipinene + diphosphate (the enzyme from Norway spruce produces longifolene (64%) as the main product (c.f. EC 4.2.3.58, longifolene synthase). alpha-Longipinene constitutes about 11% of the total products)
Expression: transcripts of PsTPS 3 do not change in response to egg deposition
Cloning: expression in Escherichia coli
Names used: PsTPS 3